Carbohydrate digestion and absorption (SBML model, repository biomodels-net/path2models)

Organism: Homo sapiens
Annotated as: KEGG hsa04973

Model of “Carbohydrate digestion and absorption” in “Homo sapiens (human)”
Dietary carbohydrate in humans and omnivorous animals is a major nutrient. The carbohydrates that we ingest vary from the lactose in milk to complex carbohydrates. These carbohydrates are digested to monosaccharides, mostly glucose, galactose and fructose, prior to absorption in the small intestine. Glucose and galactose are initially transported into the enterocyte by SGLT1 located in the apical brush border membrane and then exit through the basolateral membrane by either GLUT2 or exocytosis. In a new model of intestinal glucose absorption, transport by SGLT1 induces rapid insertion and activation of GLUT2 in the brush border membrane by a PKC betaII-dependent mechanism. Moreover, trafficking of apical GLUT2 is rapidly up-regulated by glucose and artificial sweeteners, which act through T1R2 + T1R3/alpha-gustducin to activate PLC-beta2 and PKC-beta II. Fructose is transported separately by the brush border GLUT5 and then released out of the enterocyte into the blood by GLUT2.
Original Entry
KGML comment: “Creation date: Oct 25, 2010 15:06:05 +0900 (GMT+09:00)”
KGML version was: 0.71

Compartments: Carbohydrate digestion and absorption (size 1)

Species
- Salivary secretion: symbol qual_Salivary_secretion; KEGG hsa04970; GO:0046541. Original Kegg Entry Salivary secretion - Homo sapiens (human)
- Tight junction: symbol qual_Tight_junction; KEGG hsa04530; GO:0005923. Original Kegg Entry Tight junction - Homo sapiens (human)
- SLC5A1: symbol qual_SLC5A1; KEGG hsa:6523; GeneID 6523; OMIM:182380; Ensembl ENSG00000100170; UniProt P13866 SLC5A1; hgnc HGNC:11036. Original Kegg Entry Description for “SLC5A1, D22S675, NAGT, SGLT1”: solute carrier family 5 (sodium/glucose cotransporter), member 1
- SLC2A5: symbol qual_SLC2A5; KEGG hsa:6518; GeneID 6518; OMIM:138230; Ensembl ENSG00000142583; UniProt P22732 SLC2A5; hgnc HGNC:11010. Original Kegg Entry Description for “SLC2A5, GLUT-5, GLUT5”: solute carrier family 2 (facilitated glucose/fructose transporter), member 5
- SLC2A2: symbol qual_SLC2A2; KEGG hsa:6514; GeneID 6514; OMIM:138160; Ensembl ENSG00000163581; UniProt P11168 SLC2A2; hgnc HGNC:11006. Original Kegg Entry Description for “SLC2A2, GLUT2”: solute carrier family 2 (facilitated glucose transporter), member 2
- FXYD2: symbol qual_FXYD2; KEGG hsa:23439; KEGG hsa:476; KEGG hsa:477; KEGG hsa:478; KEGG hsa:480; KEGG hsa:481; KEGG hsa:482; KEGG hsa:483. Original Kegg Entry Description for “ATP1B4”: ATPase, Na+/K+ transporting, beta 4 polypeptide Description for “ATP1A1, MGC3285, MGC51750”: ATPase, Na+/K+ transporting, alpha 1 polypeptide Description for “ATP1A2, FHM2, MGC59864, MHP2”: ATPase, Na+/K+ transporting, alpha 2 polypeptide (EC:3.6.3.9) Description for “ATP1A3, DYT12, MGC13276, RDP”: ATPase, Na+/K+ transporting, alpha 3 polypeptide Description for “ATP1A4, ATP1A1, ATP1AL2, MGC25056”: ATPase, Na+/K+ transporting, alpha 4 polypeptide (EC:3.6.3.9) Description for “ATP1B1, ATP1B, MGC1798”: ATPase, Na+/K+ transporting, beta 1 polypeptide
- SLC37A4: symbol qual_SLC37A4; KEGG hsa:2542; GeneID 2542; OMIM:602671; UniProt O43826 SLC37A4; UniProt A8K0S7; UniProt B4DUH2; hgnc HGNC:4061. Original Kegg Entry Description for “SLC37A4, G6PT1, G6PT2, G6PT3, GSD1b, GSD1c, GSD1d, MGC15729, TRG-19, TRG19”: solute carrier family 37 (glucose-6-phosphate transporter), member 4
- Robison ester: symbol qual_Robison_ester; KEGG C00092; CHEBI:4170. Original Kegg Entry Robison ester All given names: D-Glucose 6-phosphate Glucose 6-phosphate Robison ester Formula: C6H13O9P
- Glucose: symbol qual_Glucose; KEGG C00031; CHEBI:4167. Original Kegg Entry Glucose All given names: D-Glucose Grape sugar Dextrose Glucose Formula: C6H12O6
- Na+: symbol qual_Na; KEGG C01330; CHEBI:29101. Original Kegg Entry Sodium ion All given names: Sodium cation Na+ Sodium(1+) Sodium ion Formula: Na
- Glucose: symbol qual_Glucose_1; KEGG C00124; KEGG C00031; CHEBI:4139; CHEBI:4167. Original Kegg Entry D-Galactose Formula: C6H12O6 Glucose All given names: D-Glucose Grape sugar Dextrose Glucose Formula: C6H12O6
- Levulose: symbol qual_Levulose; KEGG C00095; CHEBI:15824. Original Kegg Entry D-arabino-Hexulose All given names: D-Fructose Levulose Fruit sugar D-arabino-Hexulose Formula: C6H12O6
- Glucose: symbol qual_Glucose_2; KEGG C00031; KEGG C00095; CHEBI:4167; CHEBI:15824. Original Kegg Entry Glucose All given names: D-Glucose Grape sugar Dextrose Glucose Formula: C6H12O6 D-arabino-Hexulose All given names: D-Fructose Levulose Fruit sugar D-arabino-Hexulose Formula: C6H12O6
- K+: symbol qual_K; KEGG C00238; CHEBI:29103. Original Kegg Entry Potassium ion All given names: Potassium cation K+ Potassium(1+) Potassium ion Formula: K
- LCT: symbol qual_LCT; KEGG hsa:3938; GeneID 3938; OMIM:603202; Ensembl ENSG00000115850; UniProt P09848 LCT; hgnc HGNC:6530; EC 3.2.1.62; EC 3.2.1.108. Original Kegg Entry Description for “LCT, LAC, LPH, LPH1”: lactase (EC:3.2.1.108 3.2.1.62)
- SI: symbol qual_SI; KEGG hsa:6476; GeneID 6476; OMIM:609845; Ensembl ENSG00000090402; UniProt P14410 SI; hgnc HGNC:10856; EC 3.2.1.10; EC 3.2.1.48. Original Kegg Entry Description for “SI, MGC131621, MGC131622”: sucrase-isomaltase (alpha-glucosidase) (EC:3.2.1.10 3.2.1.48)
- Lactose: symbol qual_Lactose; KEGG C00243; CHEBI:17716; CHEBI:36219. Original Kegg Entry Milk sugar All given names: Lactose 1-beta-D-Galactopyranosyl-4-D-glucopyranose beta-D-Gal-(1->4)-D-Glc Milk sugar Formula: C12H22O11
- D-Galactose: symbol qual_DGalactose; KEGG C00124; CHEBI:4139. Original Kegg Entry D-Galactose Formula: C6H12O6
- Sucrose: symbol qual_Sucrose; KEGG C00089; CHEBI:17992. Original Kegg Entry 1-alpha-D-Glucopyranosyl-2-beta-D-fructofuranoside All given names: Sucrose Cane sugar Saccharose 1-alpha-D-Glucopyranosyl-2-beta-D-fructofuranoside Formula: C12H22O11
- Limit dextrin: symbol qual_Limit_dextrin; KEGG C02049. Original Kegg Entry alpha- and beta-Limit dextrin All given names: Limit dextrin alpha- and beta-Limit dextrin
- Maltotriose: symbol qual_Maltotriose; KEGG C01835; CHEBI:27931; CHEBI:61993. Original Kegg Entry Amylotriose All given names: Maltotriose Amylotriose Formula: C18H32O16
- Maltose: symbol qual_Maltose; KEGG C00208; CHEBI:17306. Original Kegg Entry alpha-D-Glucopyranosyl-(1->4)-D-glucopyranose All given names: Maltose Malt sugar alpha-D-Glucopyranosyl-(1->4)-D-glucopyranose Formula: C12H22O11
- MGAM: symbol qual_MGAM; KEGG hsa:8972; GeneID 8972; OMIM:154360; Ensembl ENSG00000257335; UniProt O43451 MGAM; hgnc HGNC:7043; EC 3.2.1.3; EC 3.2.1.20. Original Kegg Entry Description for “MGAM, MG, MGA”: maltase-glucoamylase (alpha-glucosidase) (EC:3.2.1.20 3.2.1.3)
- Starch: symbol qual_Starch; KEGG C00369; CHEBI:28017. Original Kegg Entry Starch Formula: (C12H20O10)n
- Pancreatic secretion: symbol qual_Pancreatic_secretion; KEGG hsa04972; GO:0030157. Original Kegg Entry Pancreatic secretion - Homo sapiens (human)
- AMY: symbol qual_AMY; KEGG hsa:276; KEGG hsa:277; KEGG hsa:278; KEGG hsa:279; KEGG hsa:280; GeneID 276; GeneID 277; GeneID 278. Original Kegg Entry Description for “AMY1A, AMY1, AMY1B, AMY1C”: amylase, alpha 1A (salivary) Description for “AMY1B, AMY1, AMY1A, AMY1C, MGC177995”: amylase, alpha 1B (salivary) Description for “AMY1C, AMY1, AMY1A, AMY1B”: amylase, alpha 1C (salivary) Description for “AMY2A, AMY2, AMY2B, PA”: amylase, alpha 2A (pancreatic) Description for “AMY2B, AMY2”: amylase, alpha 2B (pancreatic) (EC:3.2.1.1)
- CACNA1D: symbol qual_CACNA1D; KEGG hsa:776; GeneID 776; OMIM:114206; Ensembl ENSG00000157388; UniProt Q01668 CACNA1D; UniProt Q59GD8; UniProt B0FYA3 CACNA1D; hgnc HGNC:1391. Original Kegg Entry Description for “CACNA1D, CACH3, CACN4, CACNL1A2, CCHL1A2, Cav1.3”: calcium channel, voltage-dependent, L type, alpha 1D subunit
- Ca2+: symbol qual_Ca2; KEGG C00076; CHEBI:29108. Original Kegg Entry Calcium ion All given names: Calcium cation Ca2+ Calcium(2+) Calcium ion Formula: Ca
- HKDC1: symbol qual_HKDC1; KEGG hsa:3098; KEGG hsa:3099; KEGG hsa:3101; KEGG hsa:80201; GeneID 3098; GeneID 3099; GeneID 3101; GeneID 80201. Original Kegg Entry Description for “HK1, HK1-ta, HK1-tb, HK1-tc, HKI, HXK1”: hexokinase 1 Description for “HK2, DKFZp686M1669, HKII, HXK2”: hexokinase 2 (EC:2.7.1.1) Description for “HK3, HKIII, HXK3”: hexokinase 3 (white cell) (EC:2.7.1.1) Description for “HKDC1, FLJ22761, FLJ37767, MGC125688”: hexokinase domain containing 1 (EC:2.7.1.1)
- G6PC: symbol qual_G6PC; KEGG hsa:2538; KEGG hsa:57818; GeneID 2538; GeneID 57818; OMIM:613742; OMIM:608058; Ensembl ENSG00000131482; Ensembl ENSG00000152254. Original Kegg Entry Description for “G6PC, G6PC1, G6PT, GSD1, GSD1a, MGC163350”: glucose-6-phosphatase, catalytic subunit (EC:3.1.3.9) Description for “G6PC2, IGRP, MGC141936”: glucose-6-phosphatase, catalytic, 2 (EC:3.1.3.9)
- PIK3: symbol qual_PIK3; KEGG hsa:23533; KEGG hsa:5290; KEGG hsa:5291; KEGG hsa:5293; KEGG hsa:5294; KEGG hsa:5295; KEGG hsa:5296; KEGG hsa:8503. Original Kegg Entry Description for “PIK3R5, F730038I15Rik, FLJ26116, FOAP-2, P101-PI3K, p101”: phosphoinositide-3-kinase, regulatory subunit 5 Description for “PIK3CA, MGC142161, MGC142163, PI3K, p110-alpha”: phosphoinositide-3-kinase, catalytic, alpha polypeptide Description for “PIK3CB, DKFZp779K1237, MGC133043, P110BETA, PI3K, PI3KBETA, PIK3C1”: phosphoinositide-3-kinase, catalytic, beta polypeptide (EC:2.7.1.153) Description for “PIK3CD, P110DELTA, PI3K, p110D”: phosphoinositide-3-kinase, catalytic, delta polypeptide (EC:2.7.1.153) Description for “PIK3CG, PI3CG, PI3K, PI3Kgamma, PIK3”: p
- AKT: symbol qual_AKT; KEGG hsa:10000; KEGG hsa:207; KEGG hsa:208; GeneID 10000; GeneID 207; GeneID 208; OMIM:611223; OMIM:164730. Original Kegg Entry Description for “AKT3, DKFZp434N0250, PKB-GAMMA, PKBG, PRKBG, RAC-PK-gamma, RAC-gamma, STK-2”: v-akt murine thymoma viral oncogene homolog 3 (protein kinase B, gamma) (EC:2.7.11.1) Description for “AKT1, AKT, MGC99656, PKB, PKB-ALPHA, PRKBA, RAC, RAC-ALPHA”: v-akt murine thymoma viral oncogene homolog 1 Description for “AKT2, PKBB, PKBBETA, PRKBB, RAC-BETA”: v-akt murine thymoma viral oncogene homolog 2
- Phosphatidylinositol-3,4,5-trisphosphate: symbol qual_Phosphatidylinositol345trisphosphate; KEGG C05981; CHEBI:16618. Original Kegg Entry 1,2-Diacyl-sn-glycero-3-phospho-(1'-myo-inositol-3',4',5'-bisphosphate) All given names: Phosphatidylinositol-3,4,5-trisphosphate 1-Phosphatidyl-1D-myo-inositol 3,4,5-trisphosphate 1,2-Diacyl-sn-glycero-3-phospho-(1'-myo-inositol-3',4',5'-bisphosphate) Formula: C11H20O22P4R2
- TAS1R2: symbol qual_TAS1R2; KEGG hsa:80834; GeneID 80834; OMIM:606226; Ensembl ENSG00000179002; UniProt Q8TE23 TAS1R2; hgnc HGNC:14905. Original Kegg Entry Description for “TAS1R2, GPR71, T1R2, TR2”: taste receptor, type 1, member 2
- TAS1R3: symbol qual_TAS1R3; KEGG hsa:83756; GeneID 83756; OMIM:605865; Ensembl ENSG00000169962; UniProt Q7RTX0 TAS1R3; hgnc HGNC:15661. Original Kegg Entry Description for “TAS1R3, T1R3”: taste receptor, type 1, member 3
- GNAT3: symbol qual_GNAT3; KEGG hsa:346562; GeneID 346562; OMIM:139395; Ensembl ENSG00000214415; UniProt A8MTJ3 GNAT3; hgnc HGNC:22800. Original Kegg Entry Description for “GNAT3, GDCA”: guanine nucleotide binding protein, alpha transducing 3
- PLCB2: symbol qual_PLCB2; KEGG hsa:5330; GeneID 5330; OMIM:604114; Ensembl ENSG00000137841; UniProt Q00722 PLCB2; UniProt Q59F77; hgnc HGNC:9055; EC 3.1.4.11. Original Kegg Entry Description for “PLCB2, FLJ38135”: phospholipase C, beta 2 (EC:3.1.4.11)
- PRKCB: symbol qual_PRKCB; KEGG hsa:5579; GeneID 5579; OMIM:176970; Ensembl ENSG00000166501; UniProt P05771 PRKCB; hgnc HGNC:9395; EC 2.7.11.13. Original Kegg Entry Description for “PRKCB, MGC41878, PKC-beta, PKCB, PRKCB1, PRKCB2”: protein kinase C, beta
- Diglyceride: symbol qual_Diglyceride; KEGG C00165; CHEBI:18035. Original Kegg Entry Diglyceride All given names: Diacylglycerol Diglyceride Formula: C5H6O5R2
- Taste transduction: symbol qual_Taste_transduction; KEGG hsa04742; GO:0050909. Original Kegg Entry Taste transduction - Homo sapiens (human)
- Sucralose: symbol qual_Sucralose; KEGG C12285; KEGG C12284. Original Kegg Entry Sucralose Formula: C12H19Cl3O8 Saccharin sodium anhydrous Formula: C7H4NO3S. Na
- Cellulose: symbol qual_Cellulose; KEGG C00760; CHEBI:18246. Original Kegg Entry Microcrystalline cellulose All given names: Cellulose (1,4-beta-D-Glucosyl)n (1,4-beta-D-Glucosyl)n+1 (1,4-beta-D-Glucosyl)n-1 1,4-beta-D-Glucan Microcrystalline cellulose Formula: (C6H10O5)n
- Xylan: symbol qual_Xylan; KEGG C00707; CHEBI:37166. Original Kegg Entry Xylan Formula: (C5H8O4)n. (C5H7O4R)n
- Fructan: symbol qual_Fructan; KEGG C01355; CHEBI:28796. Original Kegg Entry beta-D-Fructan All given names: Fructan beta-D-Fructan
- Butyrate: symbol qual_Butyrate; KEGG C00246; CHEBI:30772. Original Kegg Entry Butyric acid All given names: Butanoic acid Butanoate Butyrate Butyric acid Formula: C4H8O2
- Propanoate: symbol qual_Propanoate; KEGG C00163; CHEBI:30768. Original Kegg Entry Propionic acid All given names: Propanoate Propionate Propanoic acid Propionic acid Formula: C3H6O2
- Acetate: symbol qual_Acetate; KEGG C00033; CHEBI:15366. Original Kegg Entry Ethanoic acid All given names: Acetate Acetic acid Ethanoic acid Formula: C2H4O2
- Pectin: symbol qual_Pectin; KEGG C00714; CHEBI:17309. Original Kegg Entry Poly(1,4-alpha-D-galacturonide) All given names: Pectin Poly(1,4-alpha-D-galacturonide) Formula: (C26H36O24)n
- Gum arabic: symbol qual_Gum_arabic; KEGG C08822. Original Kegg Entry Gum arabic
- CO2: symbol qual_CO2; KEGG C00011; CHEBI:16526. Original Kegg Entry Carbon dioxide All given names: CO2 Carbon dioxide Formula: CO2
- H2: symbol qual_H2; KEGG C00282; CHEBI:18276. Original Kegg Entry H2 All given names: Hydrogen H2 Formula: H2
- Butanoate metabolism: symbol qual_Butanoate_metabolism; KEGG ko00650; EC 1.1.99.2; EC 2.8.3.12; EC 6.2.1.16; EC 1.1.1.4; EC 5.3.3.3; EC 4.1.3.4; EC 4.2.1.55. Original Kegg Entry Butanoate metabolism
- Propanoate metabolism: symbol qual_Propanoate_metabolism; KEGG ko00640; EC 1.1.1.211; EC 4.2.1.3; EC 2.8.3.1; EC 6.2.1.17; EC 2.3.1.8; EC 2.3.1.9; EC 2.8.3.8. Original Kegg Entry Propanoate metabolism
- Pyruvate metabolism: symbol qual_Pyruvate_metabolism; KEGG ko00620; GO:0006090; EC 1.13.12.4; EC 3.6.1.7; EC 6.2.1.13; EC 1.2.1.21; EC 1.2.1.22; EC 1.1.1.1. Original Kegg Entry Pyruvate metabolism
- undefined: symbol qual_undefined; KEGG hsa:80834; KEGG hsa:83756. Original Kegg Entry This species is a group, consisting of 2 components: TAS1R2 TAS1R3

Logical rules
- PIK3: 
   inputs: Levulose (activates)
- Phosphatidylinositol-3,4,5-trisphosphate: 
   inputs: PIK3 (activates)
- AKT: 
   inputs: Phosphatidylinositol-3,4,5-trisphosphate (activates)
- SLC2A5: 
   inputs: AKT (activates)
- GNAT3: 
   inputs: undefined (activates)
- PLCB2: 
   inputs: GNAT3 (activates)
- Diglyceride: 
   inputs: PLCB2 (activates)
- PRKCB: 
   inputs: Diglyceride (activates)
- SLC2A2: 
   inputs: PRKCB (activates)